shikonin biosynthesis

Organisms with evidence: Lithospermum erythrorhizon
Source: PlantCyc 17.0

Reaction steps:
1. 4-hydroxybenzoate + geranyl pyrophosphate => 3-geranyl-4-hydroxybenzoate + pyrophosphate (EC 2.5.1.93; RXN-8920)
   enzyme: 4-hydroxybenzoate geranyltransferase [Lithospermum erythrorhizon], encoded by LePGT-1, LePGT-2; evidence: PMID 9640665, 11744717. Note: p-hydroxybenzoate geranyltransferase is membrane-bound. The enzyme has been partially purified. Its activity has an absolute requirement for magnesium ions. The enzyme has strict substrate specificity for GPP. Two cDNAs has been cloned, and they share high sequence similarity. Not clear whether they play different roles in vivo. Both genes are exclusively expressed in the root tissues, where shikonin accumulates. The transcriptional regulation of this enzyme directly affects shikonin production, indicating that the enzyme plays an important role in the regulation of shikonin biosynthesis at the gene expression level.
2. 3-geranyl-4-hydroxybenzoate => geranylhydroquinone + CO2 (RXN-8921)
   no enzyme is linked to this step in the database
3. geranylhydroquinone + a reduced [NADPH-hemoprotein reductase] + dioxygen => 3''-hydroxy-geranylhydroquinone + an oxidized [NADPH-hemoprotein reductase] + H2O (EC 1.14.14.174; RXN-8922)
   enzyme: geranylhydroquinone 3"-hydroxylase [Lithospermum erythrorhizon], gene not recorded; inhibited by L-dithiothreitol
4. 3''-hydroxy-geranylhydroquinone => deoxyshikonin (RXN-8923)
   no enzyme is linked to this step in the database
5. deoxyshikonin + H2O + an oxidized electron carrier => shikonin + a reduced two electron carrier (RXN-8924)
   no enzyme is linked to this step in the database

Genes (2): LePGT-1, LePGT-2

Identifier: PWY-5701
Pathway class: Quinone Secondary Metabolite Biosynthesis
Expected taxonomic range: Boraginaceae
References: PMID 9640665, 11744717

Summary:
Shikonin is a red naphthoquinone, naturally accumulated in the roots of various Boraginaceae species, such as Lithospermum erythrorhizon. The dried root of Lithospermum erythrorhizon, called zicao, is a Chinese herbal medicine. The various bioactivities of shikonin, the major component of zicao, include anti-tumor, enhancement of wound healing, and inhibition of HIV. Shikonin has also been used as textile dyes, food colorants and cosmetics. Due to its high industrial value and high yield in cell culture, shikonin is the first plant secondary metabolite to be commercially produced via plant cell culture. The production of shikonin is inhibited by light and induced by methyl jasmonate[PMID 9640665]. Shikonin is derived from two precursors, 4-hydroxybenzoate, produced from phenylalanine via the phenylpropanoid pathway, and geranyl diphosphate, produced via the mevalonate pathway. The first reaction, a prenylation step catalyzed by a geranyltransferase, is analogous to that of the prenyltransferase in superpathway of ubiquinol-8 biosynthesis (early decarboxylation). p-hydroxybenzoate geranyltransferase has strict substrate specificity for GPP[PMID 11744717]. The transcriptional regulation of this enzyme directly affects shikonin production, indicating that the enzyme plays an important role in the regulation of shikonin biosynthesis at the gene expression level[PMID 11744717]. The biosynthesis of shikonin occurs in the small vesicles derived from ER. Shikonin is eventually secreted into the cell wall after fusion of the vesicles with the plasma membrane.
